OptFlux repository model iMA871: Carrier-mediated transport across the cytoplasmatic membrane
Organism: an organism that the file does not name
120 reactions and 1 gene.

reaction | equation | compartment | EC | gene rule | PMID
Sulphate permease | Sulfate_H2O4S [extracellular] ⇌ Sulfate_H2O4S [cytoplasm] | several | - | - | -
Choline sulphate permease | Choline sulphate [extracellular] ⇌ Choline sulphate [cytoplasm] | several | - | - | -
1106 | Urea_CH4N2O [extracellular] ⇌ Urea_CH4N2O [cytoplasm] | several | - | - | -
1105 | dethiobiotin_C10H18N2O3 [extracellular] ⇌ Dethiobiotin_C10H18N2O3 [cytoplasm] | several | - | - | -
1108 | Glycerone (DHA/dihydroxyacetone) [extracellular] ⇌ Glycerone (DHA/dihydroxyacetone) [cytoplasm] | several | - | - | -
Ochratoxin A exporter | Ochratoxin A_C20H18ClNO5 [cytoplasm] → Ochratoxin A_C20H18ClNO5 [extracellular] | several | - | - | -
1109 | alpha,alpha-Trehalose_C12H22O11 [extracellular] ⇌ alpha,alpha-Trehalose_C12H22O11 [cytoplasm] | several | - | - | -
1100 | NH3_H3N [extracellular] ⇌ NH3_H3N [cytoplasm] | several | - | - | -
1101 | Nitrate_NO3 [extracellular] ⇌ Nitrate_NO3 [cytoplasm] | several | - | - | -
1102 | Sulfite_H2O3S [extracellular] → Sulfite_H2O3S [cytoplasm] | several | - | - | -
Uracil permease | Uracil_C4H4N2O2 [extracellular] ⇌ Uracil_C4H4N2O2 [cytoplasm] | several | - | - | -
Uridine permease | Uridine_C9H12N2O6 [extracellular] ⇌ Uridine_C9H12N2O6 [cytoplasm] | several | - | - | -
Allantoin permease | Allantoin_C4H6N4O3 [extracellular] ⇌ Allantoin_C4H6N4O3 [cytoplasm] | several | - | - | -
Hypoxanthine permease | Hypoxanthine_C5H4N4O [extracellular] ⇌ Hypoxanthine_C5H4N4O [cytoplasm] | several | - | - | -
ATP permease | ATP_C10H16N5O13P3 [extracellular] ⇌ ATP_C10H16N5O13P3 [cytoplasm] | several | - | - | -
AMP permease | AMP_C10H14N5O7P [extracellular] ⇌ AMP_C10H14N5O7P [cytoplasm] | several | - | - | -
Nicotinate permease | Nicotinate_C6H5NO2 [extracellular] ⇌ Nicotinate_C6H5NO2 [cytoplasm] | several | - | - | -
Quinolinate permease | Quinolinate_C7H5NO4 [extracellular] ⇌ Quinolinate_C7H5NO4 [cytoplasm] | several | - | - | -
Adenine permease | Adenine_C5H5N5 [extracellular] ⇌ Adenine_C5H5N5 [cytoplasm] | several | - | - | -
1076 | 3-cyanopyridine [extracellular] ⇌ 3-cyanopyridine [cytoplasm] | several | - | - | -
L-Kynurenine permease | L-Kynurenine_C10H12N2O3 [extracellular] ⇌ L-Kynurenine_C10H12N2O3 [cytoplasm] | several | - | - | -
Xanthine permease | Xanthine_C5H4N4O2 [extracellular] ⇌ Xanthine_C5H4N4O2 [cytoplasm] | several | - | - | -
Nicotinamide permease | Nicotinamide_C6H6N2O [extracellular] ⇌ Nicotinamide_C6H6N2O [cytoplasm] | several | - | - | -
Mandelate-transporter | D-mandelate [extracellular] ⇌ D-mandelate [cytoplasm] | several | - | - | -
Phenylacetate transporter | Phenylacetate_C8H8O2 [extracellular] ⇌ Phenylacetate_C8H8O2 [cytoplasm] | several | - | - | -
Anthranilate transporter | Anthranilate_C7H7NO2 [extracellular] ⇌ Anthranilate_C7H7NO2 [cytoplasm] | several | - | - | -
1081 | Phenylacetaldehyde_C8H8O [extracellular] ⇌ Phenylacetaldehyde_C8H8O [cytoplasm] | several | - | - | -
Mandelate-transporter | L-mandelate [extracellular] ⇌ L-mandelate [cytoplasm] | several | - | - | -
1083 | Benzonitrile_C7H5N [extracellular] ⇌ Benzonitrile_C7H5N [cytoplasm] | several | - | - | -
benzoate transporter | Benzoic acid [extracellular] ⇌ Benzoic acid [cytoplasm] | several | - | - | -
salicylate transporter | Salicylate_C7H6O3 [extracellular] ⇌ Salicylate_C7H6O3 [cytoplasm] | several | - | - | -
1084 | 3-Dehydroshikimate_C7H8O5 [extracellular] ⇌ 3-Dehydroshikimate_C7H8O5 [cytoplasm] | several | - | - | -
1087 | Benzoylamine [extracellular] ⇌ Benzoylamine [cytoplasm] | several | - | - | -
1086 | Phenylpyruvate [extracellular] ⇌ Phenylpyruvate [cytoplasm] | several | - | - | -
1089 | Coumarate_C9H7O3 [extracellular] ⇌ Coumarate_C9H7O3 [cytoplasm] | several | - | - | -
1088 | Resocinol [extracellular] ⇌ Resocinol [cytoplasm] | several | - | - | -
1094 | Vanillate_C8H8O4 [extracellular] ⇌ Vanillate_C8H8O4 [cytoplasm] | several | - | - | -
1093 | Ferulic acid [extracellular] ⇌ Ferulic acid [cytoplasm] | several | - | - | -
1092 | Protocatechuate [extracellular] ⇌ Protocatechuate [cytoplasm] | several | - | - | -
1091 | Terephthalate_C8H6O4 [extracellular] ⇌ Terephthalate_C8H6O4 [cytoplasm] | several | - | - | -
1090 | Dimethylterephthalate [extracellular] ⇌ Dimethylterephthalate [cytoplasm] | several | - | - | -
1099 | Orthophosphate_H3O4P [extracellular] ⇌ Orthophosphate_H3O4P [cytoplasm] | several | - | - | -
1098 | Pentylamine [cytoplasm] ⇌ Pentylamine [extracellular] | several | - | - | -
1097 | n-butylamine [cytoplasm] ⇌ n-butylamine [extracellular] | several | - | - | -
1096 | 3-hydroxybenzoate; m-hydroxybenzoate [extracellular] ⇌ 3-hydroxybenzoate; m-hydroxybenzoate [cytoplasm] | several | - | - | -
1095 | Indole_C8H7N [extracellular] ⇌ Indole_C8H7N [cytoplasm] | several | - | - | -
1126 | D-Xylulose_C5H10O5 [extracellular] → D-Xylulose_C5H10O5 [cytoplasm] | several | - | - | -
1125 | D-Xylose_C5H10O5 [extracellular] → D-Xylose_C5H10O5 [cytoplasm] | several | - | - | -
1128 | D-Erythrose_C4H8O4 [extracellular] → D-Erythrose_C4H8O4 [cytoplasm] | several | - | - | -
1127 | L-Xylulose_C5H10O5 [extracellular] → L-Xylulose_C5H10O5 [cytoplasm] | several | - | - | -
1129 | L-Erythrulose_C4H8O4 [extracellular] → L-Erythrulose_C4H8O4 [cytoplasm] | several | - | - | -
1120 | L-rhamnose_C6H12O5 [extracellular] ⇌ L-Rhamnose_C6H12O5 [cytoplasm] | several | - | - | -
1121 | D-Arabinose_C5H10O5 [extracellular] → D-Arabinose_C5H10O5 [cytoplasm] | several | - | - | -
1122 | L-Arabinose_C5H10O5 [extracellular] → L-Arabinose_C5H10O5 [cytoplasm] | several | - | - | -
1123 | D-Ribose_C5H10O5 [extracellular] → D-Ribose_C5H10O5 [cytoplasm] | several | - | - | -
1124 | D-Ribulose_C5H10O5 [extracellular] → D-Ribulose_C5H10O5 [cytoplasm] | several | - | - | -
1117 | D-Mannose_C6H12O6 [extracellular] → D-Mannose_C6H12O6 [cytoplasm] | several | - | - | -
1116 | D-Fructose_C6H12O6 [extracellular] → D-Fructose_C6H12O6 [cytoplasm] | several | - | - | -
1115 | beta-D-Glucose_C6H12O6 [extracellular] → beta-D-Glucose_C6H12O6 [cytoplasm] | several | - | - | -
1114 | D-Glucose_C6H12O6 [extracellular] ⇌ D-Glucose_C6H12O6 [cytoplasm] | several | - | - | -
1119 | L-Sorbose_C6H12O6 [extracellular] ⇌ L-Sorbose_C6H12O6 [cytoplasm] | several | - | - | -
1118 | L-Iditol_C6H14O6 [extracellular] ⇌ L-Iditol_C6H14O6 [cytoplasm] | several | - | - | -
1112 | D-Galactose_C6H12O6 [extracellular] → D-Galactose_C6H12O6 [cytoplasm] | several | - | - | -
1113 | alpha-D-Glucose_C6H12O6 [extracellular] → alpha-D-Glucose_C6H12O6 [cytoplasm] | several | - | - | -
1110 | Lactose_C12H22O11 [extracellular] → Lactose_C12H22O11 [cytoplasm] | several | - | - | -
1111 | Maltose_C12H22O11 [extracellular] → Maltose_C12H22O11 [cytoplasm] | several | - | - | -
1148 | Succinate_C4H6O4 [extracellular] ⇌ Succinate_C4H6O4 [cytoplasm] | several | - | - | -
1147 | Pyruvate_C3H4O3 [extracellular] ⇌ Pyruvate_C3H4O3 [cytoplasm] | several | - | - | -
1149 | D-Galactonate_C6H12O7 [extracellular] ⇌ D-Galactonate_C6H12O7 [cytoplasm] | several | - | - | -
1143 | Fumarate_C4H4O4 [extracellular] ⇌ Fumarate_C4H4O4 [cytoplasm] | several | - | - | -
1144 | Isocitrate_C6H8O7 [extracellular] ⇌ Isocitrate_C6H8O7 [cytoplasm] | several | - | - | -
1145 | Oxalate_C2H2O4 [extracellular] ⇌ Oxalate_C2H2O4 [cytoplasm] | several | - | - | -
1146 | Oxaloacetate_C4H4O5 [extracellular] ⇌ Oxaloacetate_C4H4O5 [cytoplasm] | several | - | - | -
1140 | 2-Oxoglutarate_C5H6O5 [extracellular] ⇌ 2-Oxoglutarate_C5H6O5 [cytoplasm] | several | - | - | -
1141 | cis-Aconitate_C6H6O6 [extracellular] ⇌ cis-Aconitate_C6H6O6 [cytoplasm] | several | - | - | -
1142 | Citrate_C6H8O7 [extracellular] ⇌ Citrate_C6H8O7 [cytoplasm] | several | - | - | -
1139 | (S)-Malate_C4H6O5 [extracellular] ⇌ (S)-Malate_C4H6O5 [cytoplasm] | several | - | - | -
1138 | D-Sorbitol_C6H14O6 [extracellular] ⇌ D-Sorbitol_C6H14O6 [cytoplasm] | several | - | - | -
1137 | D-Mannitol_C6H14O6 [extracellular] ⇌ D-Mannitol_C6H14O6 [cytoplasm] | several | - | - | -
1136 | Galactitol_C6H14O6 [extracellular] ⇌ Galactitol_C6H14O6 [cytoplasm] | several | - | - | -
1134 | Ribitol_C5H12O5 [extracellular] ⇌ Ribitol_C5H12O5 [cytoplasm] | several | - | - | -
1135 | Xylitol_C5H12O5 [extracellular] ⇌ Xylitol_C5H12O5 [cytoplasm] | several | - | - | -
1132 | D-Arabitol [extracellular] ⇌ D-Arabitol [cytoplasm] | several | - | - | -
1133 | L-Arabitol [extracellular] ⇌ L-Arabitol [cytoplasm] | several | - | - | -
1130 | Glycerol_C3H8O3 [extracellular] ⇌ Glycerol_C3H8O3 [cytoplasm] | several | - | - | -
1131 | Erythritol_C4H10O4 [extracellular] ⇌ Erythritol_C4H10O4 [cytoplasm] | several | - | - | -
1169 | L-Isoleucine_C6H13NO2 [extracellular] → L-Isoleucine_C6H13NO2 [cytoplasm] | several | - | - | -
1160 | L-Alanine_C3H7NO2 [extracellular] → L-Alanine_C3H7NO2 [cytoplasm] | several | - | - | -
1162 | L-Arginine_C6H14N4O2 [extracellular] → L-Arginine_C6H14N4O2 [cytoplasm] | several | - | - | -
1161 | beta-Alanine_C3H7NO2 [extracellular] → beta-Alanine_C3H7NO2 [cytoplasm] | several | - | - | -
1164 | L-Aspartate_C4H7NO4 [extracellular] → L-Aspartate_C4H7NO4 [cytoplasm] | several | - | - | -
1163 | L-Asparagine_C4H8N2O3 [extracellular] → L-Asparagine_C4H8N2O3 [cytoplasm] | several | - | - | -
1166 | L-Glutamate_C5H9NO4 [extracellular] → L-Glutamate_C5H9NO4 [cytoplasm] | several | - | - | -
1165 | L-Cysteine_C3H7NO2S [extracellular] → L-Cysteine_C3H7NO2S [cytoplasm] | several | - | - | -
1168 | L-Histidine_C6H9N3O2 [extracellular] → L-Histidine_C6H9N3O2 [cytoplasm] | several | - | - | -
1167 | L-Glutamine_C5H10N2O3 [extracellular] → L-Glutamine_C5H10N2O3 [cytoplasm] | several | - | - | -
1158 | 4-Aminobutanoate [extracellular] ⇌ 4-Aminobutanoate [cytoplasm] | several | - | g210724 | -
1159 | Glycine_C2H5NO2 [extracellular] → Glycine_C2H5NO2 [cytoplasm] | several | - | - | -
1153 | Kojic acid_C6H6O4 [extracellular] ⇌ Kojic acid_C6H6O4 [cytoplasm] | several | - | - | -
1152 | D-Glucuronate_C6H9O7 [extracellular] ⇌ D-Glucuronate_C6H9O7 [cytoplasm] | several | - | - | -
1151 | D-Gluconate_C6H12O7 [extracellular] ⇌ D-Gluconate_C6H12O7 [cytoplasm] | several | - | - | -
1150 | D-Galacturonate_C6H10O7 [extracellular] → D-Galacturonate_C6H10O7 [cytoplasm] | several | - | - | -
1157 | Shikimate_C7H10O5 [extracellular] ⇌ Shikimate_C7H10O5 [cytoplasm] | several | - | - | -
1156 | Quinate_C7H11O6 [extracellular] ⇌ Quinate_C7H11O6 [cytoplasm] | several | - | - | -
1155 | Propionate_C3H6O2 [extracellular] ⇌ Propionate_C3H6O2 [cytoplasm] | several | - | - | -
1154 | Tartrate_C4H5O6 [extracellular] ⇌ Tartrate_C4H5O6 [cytoplasm] | several | - | - | -
1180 | L-Citrulline_C6H13N3O3 [extracellular] ⇌ L-Citrulline_C6H13N3O3 [cytoplasm] | several | - | - | -
1182 | Propionaldehyde [extracellular] → Propionaldehyde [cytoplasm] | several | - | - | -
1181 | L-Ornithine_C5H12N2O2 [extracellular] ⇌ L-Ornithine_C5H12N2O2 [cytoplasm] | several | - | - | -
1183 | Acetaldehyde_C2H4O [extracellular] ⇌ Acetaldehyde_C2H4O [cytoplasm] | several | - | - | -
1171 | L-Lysine_C6H14N2O2 [extracellular] → L-Lysine_C6H14N2O2 [cytoplasm] | several | - | - | -
1170 | L-Leucine_C6H13NO2 [extracellular] → L-Leucine_C6H13NO2 [cytoplasm] | several | - | - | -
1179 | L-Valine_C5H11NO2 [extracellular] → L-Valine_C5H11NO2 [cytoplasm] | several | - | - | -
1178 | L-Tyrosine_C9H11NO3 [extracellular] → L-Tyrosine_C9H11NO3 [cytoplasm] | several | - | - | -
1177 | L-Tryptophan_C11H12N2O2 [extracellular] → L-Tryptophan_C11H12N2O2 [cytoplasm] | several | - | - | -
1176 | L-Threonine_C4H9NO3 [extracellular] → L-Threonine_C4H9NO3 [cytoplasm] | several | - | - | -
1175 | L-Serine_C3H7NO3 [extracellular] → L-Serine_C3H7NO3 [cytoplasm] | several | - | - | -
1174 | L-Proline_C5H9NO2 [extracellular] → L-Proline_C5H9NO2 [cytoplasm] | several | - | - | -
1173 | L-Phenylalanine_C9H11NO2 [extracellular] → L-Phenylalanine_C9H11NO2 [cytoplasm] | several | - | - | -
1172 | L-Methionine_C5H11NO2S [extracellular] → L-Methionine_C5H11NO2S [cytoplasm] | several | - | - | -